Protective mucosal immunity mediated by epithelial CD1d and IL-10
Protective mucosal immunity mediated by epithelial CD1d and IL-10. Torsten Olszak, et al. Nature. ;509(7501):497-502. PMC4132962, Extended Data Figure 1

a, The proposed model of protective (blue) and pathogenic (red) effects of lipid antigen presentation in intestinal inflammation. Bone-marrow-derived antigen-presenting cells (APCs) contribute to oxazolone colitis in a CD1d- and iNKT-cell-dependent manner. By contrast, engagement of intestinal epithelial CD1d elicits protective functions through cytoplasmic CD1d tail-dependent activation of STAT3, and STAT3-dependent transcription of Cd1d1, Il10 and Hsph1. Epithelial IL-10 and HSP110 support this protective self-reinforcing pathway through STAT3-dependent signalling. Interference with any of the elements involved in this regulatory pathway (MTP, CD1d, IL-10 or HSP110) is associated with uncontrolled intestinal inflammation, thus highlighting a critical role of this pathway in the control of intestinal inflammation. Conv., conventional. b, Overview of experimental procedures.

Possible Homo sapiens genes, matched automatically to the figure's text: CASP14, MME, TRD, MTTP, IL13, STAT3, TRA, TRB, TRG, APC, IL10RA, HSPH1
